Notch4: innate immunity interactions
Curated in InnateDB. Organism: Mus musculus.

Notch4 physically interacts with Stat3 (physical interaction; Notch4 dna). chromatin immunoprecipitation assays, fibroblast, embryonic fibroblast cell line, PMID 18065416